MNXR156645: R 3 Hydroxydodecanoic acid exchange

Reaction: 3 Hydroxydodecanoic acid [side 1] = 3 Hydroxydodecanoic acid [side 2]
Mass and charge balanced. Transport between compartments.
Compounds:
- 3 Hydroxydodecanoic acid (MNXM1092442; biggM:R_3hdda)

The same reaction in each source database:
- BiGG EX_R_3hdda_e (R 3 Hydroxydodecanoic acid exchange): 3 Hydroxydodecanoic acid [model boundary] = 3 Hydroxydodecanoic acid [extracellular]
- BiGG RHA120tex (R 3 Hydroxy acid transport diffusion C120 extracellular to periplasm): 3 Hydroxydodecanoic acid [extracellular] = 3 Hydroxydodecanoic acid [periplasm]
- BiGG RHA120tpp (R 3 Hydroxy acid transport diffusion C120 periplasm): 3 Hydroxydodecanoic acid [cytosol] = 3 Hydroxydodecanoic acid [periplasm]
